Type: synthetic organic

Targets:
protein tyrosine phosphatase non-receptor type 1 [PTPN1] (inhibitor, inhibition; pKi 8.6; human; PMID 39046805)
protein tyrosine phosphatase non-receptor type 1 [PTPN1] (inhibitor, inhibition; pIC50 9.1; human; PMID 39046805)

Ligand: (+)-4 enantiomer  [PMID: 39046805]